cdc73 (ZFIN:ZDB-GENE-040426-1309)
Organism: Danio rerio
Type: Gene Ontology causal activity model

Annotated activities:
- cdc73 acts causally upstream of or within erythrocyte differentiation [PMID 20603019]
- cdc73 acts causally upstream of or within spinal cord oligodendrocyte cell differentiation [PMID 22699901]
- cdc73 acts causally upstream of or within regulation of transcription elongation by RNA polymerase II [PMID 20603019]
Other statements:
- cdc73 (located in nucleus) [PMID 21338598]
- cdc73 (part of Cdc73/Paf1 complex) [PMID 21338598]